ARL11 (Homo sapiens): relations recorded in Comparative Toxicogenomics Database
Gene-to-gene relations here were derived automatically, often by joining two papers through a shared chemical. They need not mean that one gene acts on the other.

ARL11 is affected by CGP 52608 [PMID 28238834]; S-(1,2-dichlorovinyl)-L-cysteine [PMID 35811015]; aflatoxin B1 [PMID 27153756]; all-trans-retinoic acid [PMID 33167477]; benzo[a]pyrene [PMID 27901495]; clothianidin [PMID 31626844]; ethyl methanesulfonate [PMID 23649840]; lipopolysaccharide [PMID 25890327, 35811015]; silicon dioxide [PMID 23806026].
ARL11 is in a complex with RORA.